N-(2-(2-(4-chlorophenyl)-1,3-thiazol-4-yl)ethyl)butanamide
Mus musculus, Comparative Toxicogenomics Database, MeSH C000605878

Effects on cell and tissue processes:
- N-(2-(2-(4-chlorophenyl)-1,3-thiazol-4-yl)ethyl)butanamide inhibits the reaction [Oxygen deficiency results in increased negative regulation of ATP biosynthetic process], in Myocytes, Cardiac, Cell Line (PMID 28942281)
